Organisms with evidence: Trichoderma brevicompactum, Trichoderma arundinaceum, Fusarium sporotrichioides, Fusarium graminearum
Source: MetaCyc
The source copy stores no step order; order and directions below are inferred from shared metabolites.

Steps:
1. (2E,6E)-farnesyl diphosphate => trichodiene + diphosphate (EC 4.2.3.6)
   enzyme: trichodiene synthase [Trichoderma brevicompactum], encoded by tri5 (F4MJM0)
   enzyme: trichodiene synthase [Trichoderma arundinaceum], encoded by tri5 (G0LES5)
   enzyme: trichodiene synthase, gene not recorded (protein trichodiene synthase monomer); cofactors: Mg2+
   enzyme: trichodiene synthase [Fusarium sporotrichioides], encoded by TRI5
2. trichodiene + a reduced [NADPH-hemoprotein reductase] + oxygen => 2-hydroxytrichodiene + an oxidized [NADPH-hemoprotein reductase] + H2O (EC 1.14.14.-)
   enzyme: trichodiene 2-hydroxylase [Fusarium sporotrichioides], encoded by Tri4 (Q12612)
   enzyme: trichodiene 2-hydroxylase [Trichoderma arundinaceum], encoded by tri4 (G0KYB2)
   enzyme: trichodiene 2-hydroxylase [Gibberella zeae], encoded by Tri4 (Q9C1B0)
3. 2-hydroxytrichodiene + a reduced [NADPH-hemoprotein reductase] + oxygen => 12,13-epoxy-9,10-trichoene-2-ol + an oxidized [NADPH-hemoprotein reductase] + H2O (EC 1.14.14.-)
   enzyme: 2-hydroxytrichodiene 12,13-epoxidase [Trichoderma arundinaceum], encoded by tri4 (G0KYB2)
   enzyme: 2-hydroxytrichodiene 12,13-epoxidase [Fusarium sporotrichioides], encoded by Tri4 (Q12612)
   enzyme: 2-hydroxytrichodiene 12,13-epoxidase [Gibberella zeae], encoded by Tri4 (Q9C1B0)
4. 12,13-epoxy-9,10-trichoene-2-ol + a reduced [NADPH-hemoprotein reductase] + oxygen => isotrichodiol + an oxidized [NADPH-hemoprotein reductase] + H2O (EC 1.14.14.-)
   enzyme: 12,13-epoxy-9,10-trichoene-2-ol 11-hydroxylase [Gibberella zeae], encoded by Tri4 (Q9C1B0)
   enzyme: 12,13-epoxy-9,10-trichoene-2-ol 11-hydroxylase [Trichoderma arundinaceum], encoded by tri4 (G0KYB2)
   enzyme: 12,13-epoxy-9,10-trichoene-2-ol 11-hydroxylase [Fusarium sporotrichioides], encoded by Tri4 (Q12612)
5. isotrichodiol + a reduced [NADPH-hemoprotein reductase] + oxygen => isotrichotriol + an oxidized [NADPH-hemoprotein reductase] + H2O (EC 1.14.14.-)
   enzyme: isotrichodiol 3-hydroxylase [Gibberella zeae], encoded by Tri4 (Q9C1B0)
   enzyme: isotrichodiol 3-hydroxylase [Fusarium sporotrichioides], encoded by Tri4 (Q12612)
6. isotrichotriol + H2O => trichotriol (spontaneous)
7. trichotriol => isotrichodermol + 2 H2O (spontaneous)
8. isotrichodermol + acetyl-CoA => isotrichodermin + coenzyme A (EC 2.3.1.-)
   enzyme: isotrichodermol 3-acetyltransferase [Gibberella zeae], encoded by Tri101 (O42692)
   enzyme: isotrichodermol 3-acetyltransferase [Fusarium sporotrichioides], encoded by Tri101 (O94197)
9. isotrichodermin + a reduced [NADPH-hemoprotein reductase] + oxygen => 15-decalonectrin + an oxidized [NADPH-hemoprotein reductase] + H2O (EC 1.14.14.-)
   enzyme: isotrichodermin 15-hydroxylase [Fusarium sporotrichioides], encoded by Tri11 (O13317)
10. 15-decalonectrin + acetyl-CoA => calonectrin + coenzyme A (EC 2.3.1.-)
   enzyme: 15-decalonectrin acetyltransferase [Gibberella zeae], encoded by Tri3 (Q8NIH7)
   enzyme: 15-decalonectrin acetyltransferase [Fusarium sporotrichioides], encoded by Tri3 (Q00857)

Genes (7): tri5, TRI5, Tri4, tri4, Tri101, Tri11, Tri3

Pathway name: calonectrin biosynthesis

Identifier: PWY-7711
Synonyms: trichothecene core skeleton biosynthesis
Pathway class: Tricothecene Biosynthesis
Part of: superpathway of trichothecene biosynthesis
Expected taxonomic range: Fungi
